Nitrogen
Homo sapiens, Comparative Toxicogenomics Database, MeSH D009584

Nitrogen deficiency results in decreased expression of protein:
- ATG4B, SQSTM1 (PMID 27629431)

Nitrogen deficiency results in increased expression of mRNA:
- ULK1 (PMID 27629431)

Interactions in context:
- ATG13 protein inhibits the reaction [Nitrogen deficiency results in decreased expression of ULK1 protein] (PMID 27629431)
- ATG13 protein promotes the reaction [bafilomycin A inhibits the reaction [Nitrogen deficiency results in decreased expression of ULK1 protein]] (PMID 27629431)
- Nitrogen deficiency inhibits the reaction [ATG13 protein results in increased expression of ULK1 protein] (PMID 27629431)
- Nitrogen deficiency promotes the reaction [ATG13 protein results in decreased expression of SQSTM1 protein] (PMID 27629431)
- ATG7 protein inhibits the reaction [Nitrogen deficiency results in decreased expression of ULK1 protein] (PMID 27629431)
- ATG7 protein promotes the reaction [bafilomycin A inhibits the reaction [Nitrogen deficiency results in decreased expression of ULK1 protein]] (PMID 27629431)
- [Silver Compounds binds to [Nitrogen binds to titanium dioxide]] which results in increased secretion of CCL2 protein (PMID 30711708)
- [Silver Compounds binds to [Nitrogen binds to titanium dioxide]] which results in increased secretion of CCL5 protein (PMID 30711708)
- [Nanotubes, Carbon co-treated with Nitrogen] results in increased expression of CDK4 protein (PMID 25797581)
- [Silver Compounds binds to [Nitrogen binds to titanium dioxide]] which results in increased secretion of CSF2 protein (PMID 30711708)
- [Silver Compounds binds to [Nitrogen binds to titanium dioxide]] which results in increased secretion of CSF3 protein (PMID 30711708)
- [Silver Compounds binds to [Nitrogen binds to titanium dioxide]] which results in increased secretion of CXCL1 protein (PMID 30711708)
- [Silver Compounds binds to [Nitrogen binds to titanium dioxide]] which results in increased secretion of CXCL8 protein (PMID 30711708)
- [Silver Compounds binds to [Nitrogen binds to titanium dioxide]] which results in increased secretion of IL6 protein (PMID 30711708)
- [Silver Compounds binds to [Nitrogen binds to titanium dioxide]] which results in increased phosphorylation of MAPK1 protein (PMID 30711708)
- [Silver Compounds binds to [Nitrogen binds to titanium dioxide]] which results in increased phosphorylation of MAPK3 protein (PMID 30711708)
- [Silver Compounds binds to [Nitrogen binds to titanium dioxide]] which results in increased secretion of MIF protein (PMID 30711708)
- [Silver Compounds binds to [Nitrogen binds to titanium dioxide]] which results in increased secretion of SERPINE1 protein (PMID 30711708)
- bafilomycin A inhibits the reaction [Nitrogen deficiency results in decreased expression of SQSTM1 protein] (PMID 27629431)
- Antimycin A inhibits the reaction [Nitrogen deficiency results in decreased expression of ULK1 protein] (PMID 27629431)
- bafilomycin A inhibits the reaction [Nitrogen deficiency results in decreased expression of ULK1 protein] (PMID 27629431)
- benzyloxycarbonylleucyl-leucyl-leucine aldehyde inhibits the reaction [Nitrogen deficiency results in decreased expression of ULK1 protein] (PMID 27629431)
- Nitrogen deficiency inhibits the reaction [Antimycin A results in increased expression of ULK1 protein] (PMID 27629431)
- Nitrogen deficiency results in decreased expression of and results in decreased phosphorylation of and results in increased cleavage of and affects the localization of ULK1 protein (PMID 27629431)

Effects on cell and tissue processes:
- [Silver Compounds binds to [Nitrogen binds to titanium dioxide]] which results in decreased actin cytoskeleton organization, in Keratinocytes, Cell Line (PMID 30711708)
- [Silver Compounds binds to [Nitrogen binds to titanium dioxide]] which results in decreased actin cytoskeleton organization, in A549 Cells (PMID 30711708)
- [Silver Compounds binds to [Nitrogen binds to titanium dioxide]] which results in increased positive regulation of apoptotic process, in Keratinocytes, Cell Line (PMID 30711708)
- [Silver Compounds binds to [Nitrogen binds to titanium dioxide]] which results in increased positive regulation of apoptotic process, in A549 Cells (PMID 30711708)
- Nitrogen deficiency results in increased positive regulation of autophagosome assembly (PMID 27629431)
- ULK1 protein promotes the reaction [Nitrogen deficiency results in increased positive regulation of autophagosome assembly] (PMID 27629431)
- Nitrogen deficiency results in increased positive regulation of cell death, in Lung, Cell Line, Tumor (PMID 27629431)
- Nitrogen deficiency results in increased positive regulation of cell death, in HEK293 Cells (PMID 27629431)
- Nitrogen deficiency results in increased positive regulation of cell death, in Osteocytes, Cell Line, Tumor (PMID 27629431)
- [Nanotubes, Carbon co-treated with Nitrogen] results in increased positive regulation of cell population proliferation, in Bronchioles, Epithelial Cells, Cell Line, Transformed (PMID 25797581)
- [Nanotubes, Carbon co-treated with Nitrogen] results in decreased positive regulation of mitotic cell cycle, in Bronchioles, Epithelial Cells, Cell Line, Transformed (PMID 25797581)
- bafilomycin A inhibits the reaction [Nitrogen deficiency results in decreased positive regulation of protein ubiquitination], in Lung, Cell Line, Tumor (PMID 27629431)
- benzyloxycarbonylleucyl-leucyl-leucine aldehyde inhibits the reaction [Nitrogen deficiency results in decreased positive regulation of protein ubiquitination], in Lung, Cell Line, Tumor (PMID 27629431)
- Nitrogen deficiency results in decreased positive regulation of protein ubiquitination, in Lung, Cell Line, Tumor (PMID 27629431)
- [Nanotubes, Carbon co-treated with Nitrogen] results in increased positive regulation of reactive oxygen species biosynthetic process, in Bronchioles, Epithelial Cells, Cell Line, Transformed (PMID 25797581)
- [Silver Compounds binds to [Nitrogen binds to titanium dioxide]] which results in increased positive regulation of reactive oxygen species biosynthetic process, in Keratinocytes, Cell Line (PMID 30711708)
- [Silver Compounds binds to [Nitrogen binds to titanium dioxide]] which results in increased positive regulation of reactive oxygen species biosynthetic process, in A549 Cells (PMID 30711708)
- Nitrogen deficiency results in decreased positive regulation of translation, in Lung, Cell Line, Tumor (PMID 27629431)
- bafilomycin A promotes the reaction [Nitrogen deficiency results in increased protein lipidation involved in autophagosome assembly], in Lung, Cell Line, Tumor (PMID 27629431)
- Nitrogen deficiency results in increased protein lipidation involved in autophagosome assembly, in Lung, Cell Line, Tumor (PMID 27629431)
